# bromide peroxidase
KEGG ortholog K20206
Symbol: VBPO
EC: 1.11.1.18

Functional classification
- KEGG Orthology (KO) > Not Included in Pathway or Brite > Unclassified: metabolism > Enzymes with EC numbers
- Enzymes > 1. Oxidoreductases > 1.11  Acting on a peroxide as acceptor > 1.11.1  Peroxidases > 1.11.1.18  bromide peroxidase

Cross-references
- GO: 0019806

References
- Carter JN et al. Reactivity of recombinant and mutant vanadium bromoperoxidase from the red alga Corallina officinalis. J Inorg Biochem 91:59-69 (2002) doi:10.1016/S0162-0134(02)00400-2
- Carter-Franklin JN and Butler A. Vanadium bromoperoxidase-catalyzed biosynthesis of halogenated marine natural products. J Am Chem Soc 126:15060-6 (2004) doi:10.1021/ja047925p
